Mc3r (MGI:MGI:96929)
Organism: Mus musculus
Type: Gene Ontology causal activity model

Annotated activities:
- Mc3r has melanocyte-stimulating hormone receptor activity [PMID 9454589]
- Mc3r has protein binding; input a [PMID 9454589]